Reaction: Cholest-4-en-3-one + NADH = cholesterol + NAD(+)
Not balanced or not checked.
Compounds:
- Cholest-4-en-3-one (MNXM1092700; biggM:chol4en3one)
- NADH (MNXM10; chebi:57945), C21H27N7O14P2, charge -2, SMILES NC(=O)C1=CN([C@@H]2O[C@H](COP(=O)([O-])OP(=O)([O-])OC[C@H]3O[C@@H](N4C=NC5=C4N=CN=C5N)[C@H](O)[C@@H]3O)[C@@H](O)[C@H]2O)C=CC1
- cholesterol (MNXM726122; chebi:16113), C27H46O, charge 0, SMILES CC(C)CCC[C@@H](C)[C@H]1CC[C@H]2[C@@H]3CC=C4C[C@@H](O)CC[C@]4(C)[C@H]3CC[C@]12C
- NAD(+) (MNXM8; chebi:57540), C21H26N7O14P2, charge -1, SMILES NC(=O)C1=CC=C[N+]([C@@H]2O[C@H](COP(=O)([O-])OP(=O)([O-])OC[C@H]3O[C@@H](N4C=NC5=C4N=CN=C5N)[C@H](O)[C@@H]3O)[C@@H](O)[C@H]2O)=C1

The same reaction in each source database:
- BiGG: H+ + Nicotinamide adenine dinucleotide - reduced + Cholest-4-en-3-one = Nicotinamide adenine dinucleotide + Chsterol c

Names: MNXR19104

Source identifiers: BiGG CHOL1
MetaNetX MNXR155231
